SER3 (SGD:S000000883)
Organism: Saccharomyces cerevisiae S288C
Type: Gene Ontology causal activity model

Annotated activities:
- SER3 has (R)-2-hydroxyglutarate (NAD+) dehydrogenase activity [PMID 26774271]
- SER3 acts in L-serine biosynthetic process [PMID 12525494]
Other statements:
- SER3 (located in cytoplasm) [PMID 14562095]